Curated chemical-gene interactions, Comparative Toxicogenomics Database
Organism: Rattus norvegicus

Effects on cell and tissue processes:
- [Celecoxib affects leukotriene transport] which results in increased secretion of the compound, in Microglia, Cell Line, Transformed (PMID 32464120)
- [montelukast affects leukotriene transport] which results in decreased secretion of the compound, in Microglia, Cell Line, Transformed (PMID 32464120)
- [zileuton affects leukotriene transport] which results in decreased secretion of the compound, in Microglia, Cell Line, Transformed (PMID 32464120)

Compound: cysteinyl-leukotriene (MeSH C112381)
